Pathway figure: Overview on the biosynthetic pathway for the macrolide antibiotic natamycin
Paper: Engineered Microorganisms for the Production of Food Additives Approved by the European Union—A Systematic Analysis. Nicolai Kallscheuer. Front Microbiol. 2018;9:1746. PMC6085563, Figure 8

Caption: Overview on the biosynthetic pathway for the macrolide antibiotic natamycin. Three arrows indicate several reaction steps which are not shown in detail.
